Pathway figure: Risk Factors Associated with the Clinical Outcomes of COVID-19 and Its Variants in the Context of Cytokine Storm and Therapeutics/Vaccine Development Challenges
Paper: Risk Factors Associated with the Clinical Outcomes of COVID-19 and Its Variants in the Context of Cytokine Storm and Therapeutics/Vaccine Development Challenges. John Hanna, et al. Vaccines (Basel). 2021 Aug;9(8):938. PMC8402745, F3
Automatic matches of the figure's words to Homo sapiens gene names (unchecked): TLR4, HMGB1, MYD88, MASP2, NLRP3, CASP1

Caption: Possible outcomes of coronavirus replication in alveolar epithelial cells: inflammasome, TLR, lectin. Inflammasome: coronavirus receptor binding, entry, and replication results in an increased presence of viral envelope (E) protein in the cell. E protein contains a PDZ-binding motif (PBM), which interacts with host cellular proteins. E protein forms Ca2+ channels in the endoplasmic reticulum Golgi apparatus intermediate compartment. Increased cytoplasmic Ca2+ levels alter the host cell’s homeostatic state, inducing activation of cytosolic innate immune signaling receptor NLRP3 (NOD-, LRR-, and pyrin domain-containing 3) inflammasome. Upon NLRP3 activation, caspase-1 (casp-1) is activated, which then goes on to cleave and activate proinflammatory cytokines such as pro-IL-1β into active IL-1β and IL-18. NLRP3 activation also induces pyroptosis, a caspase-1-dependent proinflammatory cell death. E protein’s PBM also interacts with syntenin proteins to trigger activation of the p38 MAPK pathway. TLR: TLR4, present on alveolar epithelial cells, is activated by damage-associated molecular patterns (DAMPS), including HMGB-1, which is found in patients infected by coronavirus. MyD88 acts as an adaptor for TLR receptors. TLR4 activation induces downstream NF-B activation, which acts as a transcription factor for proinflammatory cytokines. TLR4-mediated NF-B activation also induces the stabilization of IL-6 mRNA, allowing for more IL-6 production. Lectin: SARS-CoV spike (S) protein interaction with serum mannose-binding lectin (MBL) induces activation of MBL-associated serine protease 2 (MASP-2). The MBL-MASP2 complex activates a signal cascade that produces anaphylatoxins C3a and C5a, which recruit neutrophils and monocytes, promoting inflammation.
